Metabolic pathway for ammonia fermentation coupled to acetogenic oxidation of ethanol and substrate-level phosphorylation
Fermentation metabolism and its evolution in algae. Claudia Catalanotti, et al. Front Plant Sci. 2013;4:150. PMC3660698, F7

Metabolic pathway for ammonia fermentation coupled to acetogenic oxidation of ethanol and substrate-level phosphorylation. The protein designations in this figure are: Ald, alcohol dehydrogenase; Adda, acetaldehyde dehydrogenase; Nar, nitrate reductase; and Nir, nitrite reductase.

Automatic matches of the figure's words to Homo sapiens gene names (unchecked): TNK2, NOC2L, WDTC1, CPSF4
